L-isoleucine biosynthesis in Helicobacter pylori (strain HPAG1)

Class: Amino-acid biosynthesis

Sub-pathway: L-isoleucine from 2-oxobutanoate
Step 2 of 4: Ketol-acid reductoisomerase (NADP(+)), gene ilvC (HPAG1_0334), UniProt Q1CUH1, EC 1.1.1.86
  (2R)-2,3-dihydroxy-3-methylbutanoate + NADP(+) = (2S)-2-acetolactate + NADPH + H(+) [RHEA:22068]
  (2R,3R)-2,3-dihydroxy-3-methylpentanoate + NADP(+) = (S)-2-ethyl-2-hydroxy-3-oxobutanoate + NADPH + H(+) [RHEA:13493]
  Cofactors: Mg(2+)
  Evidence for the pathway: by sequence model
